Reaction class: Z-Z:*-*:N4y+N4y-N4y+N4y
KEGG reaction class RC00016 (atom-type changes at the reaction centre, the different atoms and the matched atoms)

Substrate-product pairs
Ferricytochrome c / Ferrocytochrome c

Reactions
Oxygen + 4 Ferrocytochrome c + 8 H+ <=> 4 Ferricytochrome c + 2 H2O + 4 H+ (R00081)
